Organism: Mus musculus
Source: miRTarBase
Content: experimentally tested microRNA to target interactions; genes are those of the organism named

Weak evidence from HITS-CLIP, PMID 21258322 (18):
Cracr2b, C3ar1, Onecut3, Arl14epl, Rbak, Ado, Rasal2, Osbpl8, Btrc, Cmklr1, Btn1a1, Tulp3, Zfp322a, Nip7, Mrpl15, Mzt1, Zfp790, Gng2

Weak evidence from HITS-CLIP, PMID 23142080 (3):
Mfsd11 Creb5 Ptchd1

Weak evidence from HITS-CLIP, PMID 23597149 (2):
- Slc25a42 (solute carrier family 25, member 42)
- Stxbp4 (syntaxin binding protein 4)

Weak evidence from HITS-CLIP, PMID 25083871 (18):
Pex12, Foxl1, Btnl9, Htr1a, Col24a1, Selenos, Cntn3, Ezr, Sgms1, Caprin1, Lrat, Sirpa, Acsm2, Shh, Reep5, Pter, Tmem100, Rdh1

microRNA: mmu-miR-1912-3p
